Nitroblue Tetrazolium
Bos taurus, Comparative Toxicogenomics Database, MeSH D009580

Interactions in context:
- SOD1 protein inhibits the reaction [[Hypoxanthine co-treated with XDH protein] results in increased reduction of Nitroblue Tetrazolium] (PMID 9630350)
